Copper Sulfate
Oreochromis niloticus, Comparative Toxicogenomics Database, MeSH D019327

Effects on cell and tissue processes:
- Copper Sulfate affects chloride ion homeostasis, in Serum (PMID 21229307)
- [Copper Sulfate affects chloride ion homeostasis] which results in decreased abundance of Chlorides, in Serum (PMID 21229307)
- Copper Sulfate affects cholesterol homeostasis, in Serum (PMID 21229307)
- [Copper Sulfate affects cholesterol homeostasis] which results in increased abundance of Cholesterol, in Serum (PMID 21229307)
- Copper Sulfate affects glucose homeostasis, in Serum (PMID 21229307)
- [Copper Sulfate affects glucose homeostasis] which results in increased abundance of Blood Glucose, in Serum (PMID 21229307)
- Copper Sulfate results in increased positive regulation of cortisol secretion, in Serum (PMID 21229307)
- Copper Sulfate affects potassium ion homeostasis, in Serum (PMID 21229307)
- [Copper Sulfate affects potassium ion homeostasis] which results in increased abundance of Potassium, in Serum (PMID 21229307)
- Copper Sulfate affects sodium ion homeostasis, in Serum (PMID 21229307)
- [Copper Sulfate affects sodium ion homeostasis] which results in decreased abundance of Sodium, in Serum (PMID 21229307)
